The diverse antioxidant defense and redox systems in P. falciparum

Organism: Plasmodium falciparum 3D7
Source: Malaria Parasite Metabolic Pathways (MPMP)

Category: Biochemistry > Redox Metabolism

Proteins in the map:
- PF3D7_0303600: plasmoredoxin
- PF3D7_0306300: glutaredoxin 1
- PF3D7_0606900: glutaredoxin-like protein
- PF3D7_0814900: superoxide dismutase [Fe]
- PF3D7_1015800: ribonucleoside-diphosphate reductase small chain, putative
- PF3D7_1027300: peroxiredoxin merozoite capping protein 1
- PF3D7_1113700: glyoxalase I
- PF3D7_1212000: glutathione peroxidase-like thioredoxin peroxidase
- PF3D7_1405600: ribonucleoside-diphosphate reductase small chain, putative
- PF3D7_1416500: NADP-specific glutamate dehydrogenase
- PF3D7_1419300: glutathione S-transferase
- PF3D7_1419800: glutathione reductase
- PF3D7_1437200: ribonucleoside-diphosphate reductase large subunit, putative
- PF3D7_1438900: thioredoxin peroxidase 1
- PF3D7_1453800: glucose-6-phosphate dehydrogenase-6-phosphogluconolactonase
- PF3D7_1454700: 6-phosphogluconate dehydrogenase, decarboxylating, putative
